MNXR181572: alcohol dehydrogenase [NAD(P)+]

Reaction: H(+) + levopimaradienal + NADPH = NADP(+) + levopimaradienol
Mass and charge balanced.
Compounds:
- H(+) (MNXM1; mnx:PROTON), H, charge 1, SMILES [H+]
- levopimaradienal (MNXM734867; metacycM:CPD-8707), C20H30O, charge 0, SMILES CC(C)C1=CC[C@H]2C(=C1)CCC1[C@]2(C)CCC[C@@]1(C)C=O
- NADPH (MNXM738702; chebi:57783), C21H26N7O17P3, charge -4, SMILES NC(=O)C1=CN([C@@H]2O[C@H](COP(=O)([O-])OP(=O)([O-])OC[C@H]3O[C@@H](N4C=NC5=C4N=CN=C5N)[C@H](OP(=O)([O-])[O-])[C@@H]3O)[C@@H](O)[C@H]2O)C=CC1
- NADP(+) (MNXM5; chebi:58349), C21H25N7O17P3, charge -3, SMILES NC(=O)C1=CC=C[N+]([C@@H]2O[C@H](COP(=O)([O-])OP(=O)([O-])OC[C@H]3O[C@@H](N4C=NC5=C4N=CN=C5N)[C@H](OP(=O)([O-])[O-])[C@@H]3O)[C@@H](O)[C@H]2O)=C1
- levopimaradienol (MNXM734877; metacycM:CPD-8705), C20H32O, charge 0, SMILES CC(C)C1=CC[C@H]2C(=C1)CCC1[C@](C)(CO)CCC[C@@]12C
EC numbers: 1.1.1.71 (alcohol dehydrogenase [NAD(P)(+)])

The same reaction in each source database:
- ModelSEED rxn36246 (alcohol dehydrogenase [NAD(P)+]; ALCOHOL-DEHYDROGENASE-NADP+-RXN.c.metaexp.CPD-8705_CPD-8707_NADP_NADPH; alcohol dehydrogenase [NAD(P)]; alcohol:NAD(P)+ oxidoreductase; aldehyde reductase (NADPH/NADH); retinal reductase): NADP + levopimaradienol = NADPH + H+ + levopimaradienal
